MNXR94743: 2-Acyl-sn-glycero-3-phosphatidate (n-C12:0) transporter via facilitated diffusion (periplasm)

Reaction: 2-dodecanoyl-sn-glycerol 3-phosphate (MNXM5461) [side 1] = 2-dodecanoyl-sn-glycerol 3-phosphate (MNXM5461) [side 2]
Mass and charge balanced. Transport between compartments.
Compounds:
- 2-dodecanoyl-sn-glycerol 3-phosphate (MNXM5461; biggM:2ddecg3p)

The same reaction in each source database:
- BiGG 2AGPA120tipp (2-Acyl-sn-glycero-3-phosphatidate (n-C12:0) transporter via facilitated diffusion (periplasm)): 2-dodecanoyl-sn-glycerol 3-phosphate [cytosol] = 2-dodecanoyl-sn-glycerol 3-phosphate [periplasm]
- ModelSEED rxn07932 (2-Acyl-sn-glycero-3-phosphatidate (n-C12:0) transporter via facilitated diffusion (periplasm); 2-Acyl-sn-glycero-3-phosphatidate (n-C12:0) transporter via facilitated diffusion; 2AGPA120tipp): 2-dodecanoyl-sn-glycerol 3-phosphate [outside] = 2-dodecanoyl-sn-glycerol 3-phosphate [inside]
